Coq6: innate immunity interactions
Curated in InnateDB. Organism: Mus musculus.

Complex of 291 interactors (physical association; G3bp1 rna, Mug1 rna, Sepsecs rna, Kif24 rna, Rtn3 rna, Tmem210 rna, Bpifb5 rna, Bcas1 rna, Mamld1 rna, 4933411K16Rik rna, Mfge8 rna, Tead3 rna, Cope rna, P4htm rna, Dnttip1 rna, Rab11fip2 rna, Dnajc10 rna, Src rna, Fbxo28 rna, Fstl4 rna, Mrpl15 rna, Zc3h10 rna, Mob3b rna, Mt4 rna, Bdkrb1 rna, Hmox1 rna, 6030452D12Rik rna, Ubr3 rna, Ikbke rna, Ctnna1 rna, Dcaf7 rna, Kndc1 rna, Camk1g rna, Dcaf5 rna, Hira rna, Ranbp2 rna, Kpnb1 rna, Mink1 rna, BC025446 rna, 1700019G17Rik rna, Ddx17 rna, Taar9 rna, Pgf rna, Mapk8ip2 rna, Rps2 rna, Slc25a4 rna, Chid1 rna, Slc25a1 rna, Pycrl rna, Tmprss3 rna, Gm6460 rna, Draxin rna, Tnxb rna, Fus rna, Rangap1 rna, Stk17b rna, Gtpbp6 rna, Fgfr4 rna, Miox rna, 2310061C15Rik rna, Tnrc6c rna, Nlrc5 rna, Epn1 rna, Dlst rna, Neu1 rna, Asb13 rna, Rere rna, Luc7l2 rna, Srsf1 rna, Ccnc rna, Ebf4 rna, Chd4 rna, Mknk2 rna, Hadh rna, Scarf2 rna, 2310036O22Rik rna, Acsf2 rna, Cxcr4 rna, Ddi2 rna, Mtch2 rna, Zfp692 rna, Ifngr2 rna, March6 rna, Rundc3a rna, Snhg3 rna, Kpna2 rna, Sox15 rna, BC005537 rna, Hdac10 rna, Pcsk7 rna, Npm3 rna, Pfkl rna, Gabarap rna, Serpina10 rna, Ddx51 rna, Sdk2 rna, Csnk1g2 rna, Pi4ka rna, Rnf115 rna, Sumo3 rna, Gnpat rna, Masp2 rna, Tbrg4 rna, Vamp2 rna, Sdf2l1 rna, Alg9 rna, Cth rna, Parvg rna, Tssk5 rna, Sh3rf1 rna, Zranb2 rna, Sec24c rna, Recql5 rna, Psmd6 rna, Parl rna, Rsl24d1 rna, Rnf5 rna, Mdn1 rna, Rab4b rna, Rexo1 rna, Thumpd3 rna, Atp13a2 rna, Pou2af1 rna, Timm23 rna, Chd3 rna, Tmbim6 rna, Ifrd2 rna, Srsf5 rna, Gnas rna, Smg5 rna, Hnrnpab rna, Mal rna, Pex19 rna, Srpr rna, Rnf4 rna, Olfr1163 rna, Traf2 rna, Bap1 rna, Aspa rna, Shisa5 rna, Acaca rna, Ddx50 rna, Olfr684 rna, Rbx1 rna, Coq6 rna, Dtnb rna, Eif4g1 rna, Morc2a rna, Opn5 rna, Anapc2 rna, Lrrc33 rna, Rabggtb rna, Pdia6 rna, Tcf3 rna, Glt8d1 rna, Wdr61 rna, Inhbb rna, Adnp2 rna, Ilf3 rna, Ubp1 rna, Ranbp3 rna, R3hdm1 rna, Mcm7 rna, Xrn2 rna, Hiat1 rna, Mcm4 rna, Pa2g4 rna, P2rx4 rna, Dand5 rna, Slc29a1 rna, Elovl1 rna, Ccna2 rna, Rbm38 rna, Dtymk rna, Appbp2 rna, ORF61 rna, Mef2d rna, Mkrn1 rna, Tkt rna, Ddx49 rna, Dgkz rna, Amy1 rna, Nat10 rna, Ankzf1 rna, Cabin1 rna, Ptp4a2 rna, Lactb2 rna, Pml rna, Imp3 rna, Polr2d rna, Bst2 rna, Emd rna, 2010204K13Rik rna, D4Wsu53e rna, Lrrc71 rna, Rcl1 rna, Arhgap23 rna, Ahcy rna, Bhlhe40 rna, Cyb5r1 rna, Bag3 rna, Ivns1abp rna, Lphn1 rna, Ak2 rna, Spcs3 rna, Tug1 rna, Nedd8 rna, B4galt1 rna, Pitpnm2 rna, 2410001C21Rik rna, Actc1 rna, Rasal1 rna, Rnf123 rna, TDPOZ1 rna, 1300001I01Rik rna, Xrcc6bp1 rna, Rer1 rna, Cyb5b rna, Pcnp rna, Stmn1 rna, Nup62 rna, Gna11 rna, Ncapd2 rna, Dpp7 rna, Vipas39 rna, Arfgap1 rna, Cd72 rna, Mll2 rna, Klhdc2 rna, Mll3 rna, Rmnd1 rna, 2810008D09Rik rna, Wdr77 rna, Slc35c2 rna, Tlk2 rna, Pdcd6 rna, Irf3 rna, Rgl2 rna, Rrnad1 rna, Clk1 rna, BC005624 rna, Zcchc17 rna, Fermt3 rna, Dync1li1 rna, Ing4 rna, Ace rna, Mettl22 rna, Tef rna, Dnaja3 rna, Pafah1b3 rna, Pdcd11 rna, Atp2a1 rna, Sall1 rna, Ctsa rna, Atg4d rna, Rbm6 rna, Slc25a12 rna, Psmb7 rna, Dctn2 rna, Ino80 rna, Chtop rna, Fbxl3 rna, Bmi1 rna, Csnk1d rna, Arl1 rna, Clcn4-2 rna, Tuba3a rna, Oxct1 rna, Trim25 rna, Tbc1d23 rna, Pnp rna, Mbtd1 rna, Trim11 rna, Akt3 rna, Kif1c rna, Prpsap1 rna, Smap2 rna, Larp1 rna, Olfr456 rna, Supt4h1 rna, Spata2 rna, Uhrf1bp1l rna, Sae1 rna). rna immunoprecipitation, B cell, spleen, PMID 23553835